Type: complex
Organism: Homo sapiens

Curated causal relations that act on it:
NUP214 (Nuclear pore complex protein Nup214) up-regulates the activity of [this complex] by relocalization.
  Evidence (PMID 12917407; Homo sapiens): We demonstrate that smad3 and smad4 are capable of interaction with the nucleoporin can/nup214, and this interaction is required for nuclear import.

TGFb (protein family: TGFB1, TGFB3, TGFB2) increases the expression of [this complex] by transcriptional regulation (indirect).
  Evidence (PMID 30017632; Homo sapiens): Transforming growth factor-β1 (TGF-β1) is considered as a crucial mediator in tissue fibrosis and causes tissue scarring largely by activating its downstream small mother against decapentaplegic (Smad) signaling. Different TGF-β signalings play different roles in fibrogenesis. TGF-β1 directly activates Smad signaling which triggers pro-fibrotic gene overexpression. Excessive studies have demonstrated that dysregulation of TGF-β1/Smad pathway was an important pathogenic mechanism in tissue fibrosis. Smad2 and Smad3 are the two major downstream regulator that promote TGF-β1-mediated tissue fibrosis, while Smad7 serves as a negative feedback regulator of TGF-β1/Smad pathway thereby protects against TGF-β1-mediated fibrosis.

EID2 (EP300-interacting inhibitor of differentiation 2) down-regulates the activity of [this complex] by binding.
  Evidence (PMID 14612439; Homo sapiens): Stable expression of eid-2 in the tgf-beta1-responsive cell line inhibits endogenous smad3-smad4 complex formation and tgf-beta1-induced expression of p21 and p15. These results suggest that eid-2 may function as an endogenous suppressor of tgf-beta signaling.

N (Nucleoprotein, Severe acute respiratory syndrome-related coronavirus) down-regulates the quantity of [this complex] by binding.
  Evidence (PMID 18055455; Homo sapiens, lung): In this study, we demonstrate that SARS-associated coronavirus (SARS-CoV) nucleocapsid (N) protein potentiates transforming growth factor-beta (TGF-beta)-induced expression of plasminogen activator inhibitor-1 but attenuates [this complex]-mediated apoptosis of human peripheral lung epithelial HPL1 cells. The promoting effect of N protein on the transcriptional responses of TGF-beta is Smad3-specific. N protein associates with Smad3 and promotes Smad3-p300 complex formation while it interferes with the complex formation between Smad3 and Smad4. These findings provide evidence of a novel mechanism whereby N protein modulates TGF-beta signaling to block apoptosis of SARS-CoV-infected host cells and meanwhile promote tissue fibrosis.

PIAS4 (E3 SUMO-protein ligase PIAS4) down-regulates the activity of [this complex] by binding.
  Evidence (PMID 12904571; Homo sapiens): Piasy binds most strongly with smad3 and also associates with other receptor-regulated smads and smad4. smad3, smad4, and piasy can form a ternary complex. Piasy does not inhibit smad complex binding to dna, but it represses smad transcriptional activity.

SKI (Ski oncogene) down-regulates the activity of [this complex] by binding.
  Evidence (PMID 12793438; Homo sapiens): The ski and snon protein family associate with and repress the activity of smad2, smad3, and smad4, three members of the tgf-fl signaling pathway

SKIL (Ski-like protein) down-regulates the activity of [this complex] by binding.
  Evidence (PMID 12793438; Homo sapiens, melanoma cell): The ski and snon protein family associate with and repress the activity of smad2, smad3, and smad4, three members of the tgf-fl signaling pathway

VPS39 (Vam6/Vps39-like protein) down-regulates the quantity of [this complex] by binding.
  Evidence (PMID 12941698; Chlorocebus aethiops): Overexpression of TLP blocks TGF-β-induced formation of Smad3/4 complexes while it does not alter Smad2/4 complex levels.

SMAD3 (SMAD family member 3) is a component of [this complex].
  Evidence (PMID 9843571; Homo sapiens): TGF-beta treatment initiates a kinase cascade that results in the phosphorylation of Smad3, followed by its heteromerization with Smad4 and subsequent translocation into the nucleus.

SMAD4 (SMAD family member 4) is a component of [this complex].
  Evidence (PMID 9843571; Homo sapiens): TGF-beta treatment initiates a kinase cascade that results in the phosphorylation of Smad3, followed by its heteromerization with Smad4 and subsequent translocation into the nucleus.

Regulated entity: SMAD3/SMAD4
Identifier: SIGNOR-C9
Members: SMAD3, SMAD4